MNXR179555: RXN0-5260

Reaction: Unknown-Quinols + dihydroxyacetone phosphate = Unknown-Quinones + sn-glycerol 1-phosphate
Not balanced or not checked.

The same reaction in each source database:
- ModelSEED rxn30988 (RXN0-5260; reac_1164): DL-Glyceryl 1-phosphate + Unknown-Quinones = Glycerone-phosphate + Unknown-Quinols
